3-(4-hydroxyphenyl)pyruvate keto-enol-isomerase
KEGG reaction R03342

Equation:
3-(4-Hydroxyphenyl)pyruvate <=> 2-Hydroxy-3-(4-hydroxyphenyl)propenoate

Compounds:
  3-(4-Hydroxyphenyl)pyruvate (C01179, C9H8O4)
  2-Hydroxy-3-(4-hydroxyphenyl)propenoate (C05350, C9H8O4)

Substrate-product pairs:
  3-(4-Hydroxyphenyl)pyruvate / 2-Hydroxy-3-(4-hydroxyphenyl)propenoate (RC00507)

Pathways:
  Tyrosine metabolism (map00350)
  Metabolic pathways (map01100)

Enzymes:
  phenylpyruvate tautomerase (EC 5.3.2.1)

Orthologs:
  phenylpyruvate tautomerase (MIF, K07253): human MIF; Arabidopsis AT5G57170
